EC 4.1.1.52: 6-methylsalicylate decarboxylase (BRENDA)
Reaction: 6-Methylsalicylate = 3-methylphenol + CO2
Class: Lyases > Carbon-carbon lyases > Carboxy-lyases
Synonyms: Decarboxylase, 6-methylsalicylate, 6-Methylsalicylic acid decarboxylase, 6-Methylsalicylic acid (2,6-cresotic acid) decarboxylase, 6-MSA decarboxylase, PatG, AOL_s00215g281
MetaCyc pathways: patulin biosynthesis

Protein:
- Penicillium griseofulvum, Aspergillus clavatus [Light 1969, Light 1975, Hitschler 2019]
- AOL_s00215g281 (G1XU02); Orbilia oligospora, Orbilia oligospora DSM 1491 [Xu 2016]
- PatG (T1PRE6); Aspergillus clavatus, Aspergillus clavatus NRRL 1980 [Snini 2014]

Natural substrates and products:
- 6-methylsalicylate -> 3-methylphenol + CO2; Aspergillus clavatus, Aspergillus clavatus NRRL 1980 [Snini 2014]
- 6-Methylsalicylate -> ? (enzyme catalyzes the first step in the conversion of 6-methylsalicylic acid into patulin); Penicillium griseofulvum [Light 1975]

Substrates and products:
- 3-Bromoorsellinic acid -> 1,3-Dihydroxy-2-bromo-5-methylbenzene + CO2 (at 6% the activity with 6-methylsalicylic acid); Penicillium griseofulvum [Light 1975]
- 6-Ethylsalicylic acid -> 3-Ethyl-1-hydroxybenzene + CO2 (at 100% of the activity with 6-methylsalicylic acid); Penicillium griseofulvum [Light 1975]
- 6-Methylsalicylic acid -> 3-Cresol + CO2; Penicillium griseofulvum [Light 1969, Light 1975]
- Homoorsellinic acid -> ? (at 100% of the activity with 6-methylsalicylic acid); Penicillium griseofulvum [Light 1975]
- Orsellinic acid -> 1,3-Dihydroxy-5-methylbenzene + CO2 (at 80% of the activity with 6-methylsalicylic acid); Penicillium griseofulvum [Light 1975]

Inhibitors (-):
- 2-Hydroxy-1-naphthoic acid; Penicillium griseofulvum [Light 1975]
- 2-Methylbenzoic acid; Penicillium griseofulvum [Light 1975]
- 3-methylsalicylic acid; Penicillium griseofulvum [Light 1975]
- 4-methylsalicylic acid; Penicillium griseofulvum [Light 1975]
- 6-Methylanthranilic acid; Penicillium griseofulvum [Light 1975]
- 6-Methylsalicylic acid; Penicillium griseofulvum [Light 1975]
- diethyl dicarbonate (10 mM, complete inhibition); Penicillium griseofulvum [Light 1975]
- NaNO3 (10 mM, 20% inhibition); Penicillium griseofulvum [Light 1975]
- Rose bengal (photooxidation); Penicillium griseofulvum [Light 1975]
- salicylic acid; Penicillium griseofulvum [Light 1975]

KM:
- 0.007 mM for 6-Methylsalicylic acid; Penicillium griseofulvum [Light 1969]
- 0.01 mM for 6-Ethylsalicylic acid (6-methylsalicylic acid); Penicillium griseofulvum [Light 1975]
- 0.04 mM for Homoorsellinic acid; Penicillium griseofulvum [Light 1975]
- 0.1 mM for orsellinic acid; Penicillium griseofulvum [Light 1975]
- 0.15 mM for 3-bromoorsellinic acid; Penicillium griseofulvum [Light 1975]

Specific activity:
- 11.6 µmol/min/mg; Penicillium griseofulvum [Light 1975]

Function:
- physiological function (a mutant lacking the enzyme activity shows huge accumulation of 6-methylsalicylic acid in the cultural broth. 6-methylsalicylic acid and m-cresol display significant nematicidal activity toward root-knot nematodes Meloidogyne incognita); Orbilia oligospora [Xu 2016]

Expression:
- down-regulated (when Aspergillus clavatus is grown under restrictive conditions (MEM) which does not support patulin production, the expression of the enzyme is inhibited); Aspergillus clavatus [Snini 2014]
- up-regulated (the enzyme is strongly expressed during patulin production whereas it is very weakly expressed in non-patulin permissive conditions); Aspergillus clavatus [Snini 2014]

Source tissue:
- mycelium (grown in Czapek medium containing cycloheximide, no activity in rich germinating medium); Penicillium griseofulvum [Light 1969]

Subunits:
- x * 43000, V5 His-tagged enzyme, SDS-PAGE; Aspergillus clavatus [Snini 2014]

Molecular weight:
- 43000 Da (x * 43000, V5 His-tagged enzyme, SDS-PAGE); Aspergillus clavatus [Snini 2014]
- 56000-60000 Da (gel filtration, sucrose density gradient sedimentation); Penicillium griseofulvum [Light 1975]
- 70000 Da (gel filtration); Penicillium griseofulvum [Light 1969]

pH optimum:
- 5.5-7.5; Penicillium griseofulvum [Light 1975]
- 7-8; Penicillium griseofulvum [Light 1969]

pH stability:
- 5 (unstable below); Penicillium griseofulvum [Light 1969]

Thermal stability:
- 60 °C (5 min, unstable); Penicillium griseofulvum [Light 1969]

Stability:
- unstable in solutions of low ionic strength; Penicillium griseofulvum [Light 1975]

Storage:
- -15°C, pH 7.5, 50% glycerol, 5% w/v (NH4)2SO4, stable for several months; Penicillium griseofulvum [Light 1975]
- -25°C, pH 7.5, without glycerol, stable for at least 1 year; Penicillium griseofulvum [Light 1975]

Oxidation stability:
- photooxidation in presence of rose Bengal is prevented in presence of substrate or 2-hydroxy-6-methylsalicylic acid; Penicillium griseofulvum [Light 1975]

Application:
- biotechnology (biotechnological de novo production of m-cresol from sugar in complex yeast extract-peptone medium with the yeast Saccharomyces cerevisiae. A heterologous pathway based on the decarboxylation of the polyketide 6-methylsalicylic acid is introduced into a CEN.PK yeast strain. Overexpression of codon-optimized 6-methylsalicylic acid synthase from Penicillium patulum together with activating phosphopantetheinyl transferase npgA from Aspergillus nidulans results in up to 367 mg/l 6-methylsalicylic acid production. Additional genomic integration of the genes have a strongly promoting effect and 6-methylsalicylic acid titers reach more than 2 g/l. Simultaneous expression of 6-methylsalicylic acid decarboxylase patG from Aspergillus clavatus leads to the complete conversion of 6-methylsalicylic acid and production of up to 589 mg/L m-cresol); Aspergillus clavatus [Hitschler 2019]
- synthesis (biotechnological de novo production of m-cresol from sugar in complex yeast extract-peptone medium with the yeast Saccharomyces cerevisiae. A heterologous pathway based on the decarboxylation of the polyketide 6-methylsalicylic acid is introduced into a CEN.PK yeast strain. Overexpression of codon-optimized 6-methylsalicylic acid synthase from Penicillium patulum together with activating phosphopantetheinyl transferase npgA from Aspergillus nidulans results in up to 367 mg/l 6-methylsalicylic acid production. Additional genomic integration of the genes have a strongly promoting effect and 6-methylsalicylic acid titers reach more than 2 g/l. Simultaneous expression of 6-methylsalicylic acid decarboxylase patG from Aspergillus clavatus leads to the complete conversion of 6-methylsalicylic acid and production of up to 589 mg/L m-cresol); Aspergillus clavatus [Hitschler 2019]

Names used:
- 6-Methylsalicylic acid decarboxylase; Aspergillus clavatus [Snini 2014, Hitschler 2019]
- AOL_s00215g281; Orbilia oligospora [Xu 2016]
- PatG; Aspergillus clavatus [Snini 2014, Hitschler 2019]

Organism:
- Valsa friesii [Slater 1973]

References:
[Light 1969] Light, R.J. 6-Methylsalicylic acid decarboxylase from Penicillium patulum (1969), Biochim. Biophys. Acta, 191, 430-438.
[Slater 1973] Slater, G.P.; Child, J.J.; Hogge, L.R. The decarboxylation of 6-methylsalicylic acid by Valsa friesii (1973), Can. J. Microbiol., 19, 1169-1171.
[Light 1975] Light, R.J.; Vogel, G. 6-Methylsalicylic acid (2,6-cresotic acid) decarboxylase (1975), Methods Enzymol., 43, 530-540.
[Snini 2014] Snini, S.P.; Tadrist, S.; Laffitte, J.; Jamin, E.L.; Oswald, I.P.; Puel, O. The gene PatG involved in the biosynthesis pathway of patulin, a food-borne mycotoxin, encodes a 6-methylsalicylic acid decarboxylase (2014), Int. J. Food Microbiol., 171, 77-83.
[Xu 2016] Xu, Z.; Chen, Y.; Song, T.; Zeng, Z.; Yan, N.; Zhang, K.; Niu, X. Nematicidal key precursors for the biosynthesis of morphological regulatory arthrosporols in the nematode-trapping fungus Arthrobotrys oligospora (2016), J. Agric. Food Chem., 64, 7949-7956 .
[Hitschler 2019] Hitschler, J.; Boles, E. De novo production of aromatic m-cresol in Saccharomyces cerevisiae mediated by heterologous polyketide synthases combined with a 6-methylsalicylic acid decarboxylase (2019), Metab. Eng. Commun., 9, e00093 .